A compound

## Properties
Formula: C17H27N4O14P
Exact mass: 542.1261
Mol weight: 542.39

## Reactions
CTP + 8-Amino-3,8-dideoxy-D-manno-octulosonate <=> Diphosphate + this compound (R11396, EC 2.7.7.90)

Name of this compound: CMP-8-amino-3,8-dideoxy-beta-D-manno-octulosonate
KEGG compound C21334
Also called: CMP-Kdo8N

## Cross-references
PubChem: 319075058
ChEBI: 176918
